2-Deoxystreptamine antibiotic
KEGG compound C03922

## Properties
* Formula: C6H12N2O3R2

## Reactions
* Acetyl-CoA + 2-Deoxystreptamine antibiotic <=> CoA + N3-Acetyl-2-deoxystreptamine antibiotic (R04348, EC 2.3.1.81)

## Comment
* Generic compound in reaction hierarchy
* including gentamicin, kanamycin, tobramycin, neomycin and apramycin

## Cross-references
* PubChem: 6651
